# HDAC1-HDAC2-MIER1-MIER2 complex

Organism: Homo sapiens
Source: CORUM
Cell line: HeLa cells
Purification: anti tag coimmunoprecipitation; cosedimentation through density gradient
Reference: PMID 19061646

A substantial fraction of purified Flag-HA-CDYL exists in the free form, at least two multiprotein subcomplexes appear to exist, the HDAC1-HDAC2-MIER1-MIER2 complex and the CDYL-HDAC1-HDAC2-MIER1-MIER2 complex.

Subunits (4):
- HDAC1 (histone deacetylase 1): Histone deacetylase 1
- MIER1 (MIER1 transcriptional regulator): Mesoderm induction early response protein 1
- MIER2 (MIER family member 2): Mesoderm induction early response protein 2
- HDAC2 (histone deacetylase 2): Histone deacetylase 2

Functions: nucleus
